Borreline
KEGG compound C09052

[Properties]
* Formula: C17H18N2O
* Exact mass: 266.1419
* Mol weight: 266.34

[Cross-references]
* CAS: 64643-94-3
* PubChem: 11244
* KNApSAcK: C00001691
* NIKKAJI: J2.767.853J
